Pathway figure: Summary of omics and physiological responses in B
Paper: Central Metabolic Responses to Ozone and Herbivory Affect Photosynthesis and Stomatal Closure. Stefano Papazian, et al. Plant Physiol. 2016 Nov;172(3):2057-2078. PMC5100778, F9

Caption: Summary of omics and physiological responses in B. nigra during sequential O3 and herbivory stress treatments. The model links metabolome and transcriptome fluctuations to physiological responses of photosynthesis, CO2 assimilation, and stomatal opening. Stress adaptation mechanisms are proposed (1–5). Blue, O3 fumigation (5 d at 70 nL L−1, 16 h per day); red, O3 followed by P. brassicae (24 h, 30 first instar caterpillars). Up arrows indicate up-regulation (genes) or increase (metabolites), and down arrows indicate the opposite. 1 and 2, O3 induces the abiotic stress responses of senescence (EIN3 and ERF2) and stomatal closure (MYB44), with feedback on NOGC1 and FMO. and / cross talk integrates responses between O3 and sequential herbivory (MYC2 and ERF2), with opposite effects on stomatal closure. 3 and 4, Photosystem suppression (LHCs) and nonphotochemical quenching (NPQ1) in response to O3 are linked to the regulation of glycerolipid metabolism (LPTs, LIP1, and SQD2). Glycerol derived from degraded chloroplast membranes enters the shuttle (GPDHc1/SDP6) to sustain NAD+ recycling and mitochondrial activity (SDH1-1, MSD1, and ) as antioxidative stress mechanisms. A possible role of glycerol and sugars as osmolytes also is suggested. Sequential herbivory restores the glycerolipid pathway for alternative source-sink priorities (e.g. responses [LOXs/MYC2]). 5, plays multiple roles in plant stress adaptation, regulating Ca2+ homeostasis, carbon-nitrogen metabolism, leaf senescence, scavenging, and signaling of plant-insect interactions.
